MNXR158119: (3R)-3-Hydroxydecanoyl-[acyl-carrier-protein]:NADP+ oxidoreductase

Reaction: 3R 3 Hydroxydecanoyl acyl carrier protein (MNXM1091779) + NADP(+) (MNXM5) = 3 Oxodecanoyl acyl carrier protein (MNXM1091923) + NADPH (MNXM738702)
Not balanced or not checked.

The same reaction in each source database:
- BiGG HDER4m ((3R)-3-Hydroxydecanoyl-[acyl-carrier-protein]:NADP+ oxidoreductase): Nicotinamide adenine dinucleotide phosphate + 3R  3 Hydroxydecanoyl acyl carrier protein C10H19O2X = H+ + Nicotinamide adenine dinucleotide phosphate - reduced + 3 Oxodecanoyl acyl carrier protein C10H17O2X
